MNXR201312: reaction in the MetaNetX namespace

Reaction: beta-D-galactose + N-hexadecanoylsphing-4-enine = beta-D-galactosyl-(1<->1')-N-hexadecanoylsphing-4-enine + H2O
Mass and charge balanced.

The same reaction in each source database:
- Rhea 69703: beta-D-galactosyl-(1<->1')-N-hexadecanoylsphing-4-enine + H2O = beta-D-galactose + N-hexadecanoylsphing-4-enine
